SynGO synapse annotation of Rab11a
GO-CAM causal activity model. Organism: Rattus norvegicus.
Rationale: Figure 1, 2, table 1: RAB11 was identified in biochemical enrichment of neuronal endosomes. Figure 5, 6: immunofluerescence imaging showed RAB11 co-localized with presynaptic marker proteins, constitutively active Rab11 (Rab11Q70L) was recruited to nerve terminals and facilitates activity-dependent bulk endocytosis. Authors concluded that "Rab11Q70L preferentially localizes to nerve terminals, as does endogenous Rab11 (SI Appendix, Fig. S13).". Experimental description: supplemental M&M: "Primary cultures of cerebellar granule neurons (CGNs) were prepared from the cerebella of 7 day old Sprague Dawley rat pups of both sexes as described" to disambiguate "Rab11"; table 1 reports Rab11a (P62494), the streetname of Rab11a is Rab11
Gene products: Rab11a

Annotated activities:
1. activity of Rab11a [PMID 30301801]
   occurs in: presynaptic endosome (part of cerebellum) [PMID 30301801]